Organism: Rattus norvegicus
Source: PhosphoSitePlus regulatory sites

Modified sites with a known effect (1):
- S199 phosphorylation: KPYSAKYsAARSVPA | function: molecular association, regulation; intracellular localization | protein binding: occludin (induced) | note: increased paracellular peremability and saliva secretion, crucial component of tight juction barrier | PMID 25503106

Protein: Cldn4 (claudin 4)
Protein type: Cytoskeletal; Membrane protein, integral; Membrane protein, multi-pass
UniProt: Q5XIT8
